Transcription factor: RXRA (retinoid X receptor alpha)
Species: Homo sapiens
Database: CollecTRI
Content: signed transcription factor to target gene interactions collected from curated and text-mined resources

Activated targets (46):
- CHAT (choline O-acetyltransferase): GEREDB; PMID 7745608
- IL2RG (interleukin 2 receptor subunit gamma): TRRUST; PMID 12149223
- CPT1B (carnitine palmitoyltransferase 1B): SIGNOR, TRRUST; PMID 15356291
- IL2 (interleukin 2): CytReg; PMID 7565732
- CCNE1 (cyclin E1): GEREDB; PMID 20035057
- SERPINE1 (serpin family E member 1): ExTRI, GEREDB, NTNU curated; PMID 20969520
- POU5F1 (POU class 5 homeobox 1): NTNU curated; PMID 7823919
- ACOX1 (acyl-CoA oxidase 1): GEREDB; PMID 7548195
- ESR1 (estrogen receptor 1): GEREDB; PMID 9841885
- ORM1 (orosomucoid 1): ExTRI, NTNU curated; PMID 15157739
- BCO1 (beta-carotene oxygenase 1): ExTRI, NTNU curated; PMID 24071514
- CGB8 (chorionic gonadotropin subunit beta 8): GEREDB, TRRUST; PMID 11564716
- EPO (erythropoietin): ExTRI, GEREDB, NTNU curated; PMID 11297512, 15766748, 21138976
- APOC2 (apolipoprotein C2): GEREDB; PMID 9651383
- TNFSF11 (TNF superfamily member 11): CytReg; PMID 12858342
- TNFSF10 (TNF superfamily member 10): CytReg; PMID 21846721
- ICAM1 (intercellular adhesion molecule 1): ExTRI, NTNU curated; PMID 7647034
- LPL (lipoprotein lipase): GEREDB; PMID 10098492
- SERPINC1 (serpin family C member 1): GEREDB, TRRUST; PMID 8761481, 8910619
- DBI (diazepam binding inhibitor, acyl-CoA binding protein): ExTRI, NTNU curated; PMID 12015306
- SCARB1 (scavenger receptor class B member 1): GEREDB, NTNU curated; PMID 12763030, 16584836, 19156545
- GK (glycerol kinase): ExTRI, NTNU curated; PMID 11872666
- IL2RA (interleukin 2 receptor subunit alpha): TRRUST; PMID 12149223
- HSD17B2 (hydroxysteroid 17-beta dehydrogenase 2): DoRothEA-A, HTRI, TRRUST; PMID 17538076, 18270252
- NOL7 (nucleolar protein 7): DoRothEA-A, HTRI, TRRUST; PMID 20206243
- RBP2 (retinol binding protein 2): GEREDB, NTNU curated, TFactS; PMID 8015546, 8530418, 8631847, 9150434, 9496708
- SCP2 (sterol carrier protein 2): GEREDB; PMID 12890579
- TFAP2A (transcription factor AP-2 alpha): ExTRI, NTNU curated; PMID 20195529
- IGF2 (insulin like growth factor 2): ExTRI, NTNU curated; PMID 21138976
- SREBF1 (sterol regulatory element binding transcription factor 1): ExTRI, NTNU curated, TFactS; PMID 11287605, 11694526, 16112614, 17531980
- HIF1A (hypoxia inducible factor 1 subunit alpha): GEREDB; PMID 18239067
- MAOB (monoamine oxidase B): ExTRI, NTNU curated; PMID 19401466
- IL2RB (interleukin 2 receptor subunit beta): TRRUST; PMID 12149223
- CXCR5 (C-X-C motif chemokine receptor 5): DoRothEA-A, HTRI, TRRUST; PMID 14993281
- NR0B2 (nuclear receptor subfamily 0 group B member 2): ExTRI, GEREDB, NTNU curated; PMID 15202934, 19111018, 23546875
- ABCA1 (ATP binding cassette subfamily A member 1): TRRUST; PMID 14764426
- SLC10A1 (solute carrier family 10 member 1): TFactS; PMID 14701722
- ACSL3 (acyl-CoA synthetase long chain family member 3): GOA; PMID 20219900
- PC (pyruvate carboxylase): ExTRI, NTNU curated; PMID 15917242
- IL10 (interleukin 10): CytReg; PMID 20691220
- ABCB11 (ATP binding cassette subfamily B member 11): DoRothEA-A, ExTRI, HTRI, NTNU curated, TRRUST; PMID 11387316, 23546875
- IL4 (interleukin 4): GEREDB; PMID 19307772
- ABCB1 (ATP binding cassette subfamily B member 1): ExTRI, NTNU curated; PMID 14527955, 24007921
- GCK (glucokinase): GEREDB; PMID 11872666, 14749268
- FABP1 (fatty acid binding protein 1): ExTRI, NTNU curated; PMID 16950764
- PLD1 (phospholipase D1): DoRothEA-A, ExTRI, GEREDB, HTRI, NTNU curated, TRRUST; PMID 17433303

Repressed targets (13):
- ABCC3 (ATP binding cassette subfamily C member 3): TRRUST; PMID 17272513
- ACACB (acetyl-CoA carboxylase beta): GEREDB; PMID 12642900
- CTNNB1 (catenin beta 1): GEREDB; PMID 18196974
- CYP27B1 (cytochrome P450 family 27 subfamily B member 1): ExTRI, NTNU curated; PMID 23307792
- CYP4F12 (cytochrome P450 family 4 subfamily F member 12): GEREDB; PMID 18262487
- CYP7A1 (cytochrome P450 family 7 subfamily A member 1): DoRothEA-A, ExTRI, GEREDB, HTRI, NTNU curated, TRRUST; PMID 16049268, 19106115, 20338915
- HNF4A (hepatocyte nuclear factor 4 alpha): ExTRI, GEREDB, NTNU curated, TRRUST; PMID 10744771, 11027556
- HSD11B1 (hydroxysteroid 11-beta dehydrogenase 1): GEREDB; PMID 18778688
- HSP90AB1 (heat shock protein 90 alpha family class B member 1): GEREDB; PMID 12903442
- SLC2A4 (solute carrier family 2 member 4): ExTRI, NTNU curated; PMID 12777391
- TGFB2 (transforming growth factor beta 2): CytReg; PMID 10052935
- TXNIP (thioredoxin interacting protein): ExTRI, NTNU curated; PMID 18848838
- UGDH (UDP-glucose 6-dehydrogenase): ExTRI, NTNU curated; PMID 16292757

Targets with no sign in the literature, counted as activated by default (53):
- FGF21 (fibroblast growth factor 21): NTNU curated; PMID 20236931
- TLR10 (toll like receptor 10): TRRUST; PMID 24373795
- ALDH1A1 (aldehyde dehydrogenase 1 family member A1): TFactS; PMID 21262915
- LDLR (low density lipoprotein receptor): ExTRI, NTNU curated; PMID 16920108
- CYP19A1 (cytochrome P450 family 19 subfamily A member 1): NTNU curated; PMID 11476957, 12130549, 15459115
- HMGCS2 (3-hydroxy-3-methylglutaryl-CoA synthase 2): NTNU curated; PMID 9464279
- GPRC5A (G protein-coupled receptor class C group 5 member A): HTRI; PMID 19279407
- PSG5 (pregnancy specific beta-1-glycoprotein 5): GEREDB; PMID 17475324
- UCP3 (uncoupling protein 3): NTNU curated; PMID 17204145
- GNRH2 (gonadotropin releasing hormone 2): TRRUST; PMID 17451432
- APP (amyloid beta precursor protein): GEREDB; PMID 19659691
- KLK15 (kallikrein related peptidase 15): NTNU curated; PMID 8391237
- PLAU (plasminogen activator, urokinase): GEREDB; PMID 10361124
- BMAL1 (basic helix-loop-helix ARNT like 1): ExTRI; PMID 20969520
- GOT1 (glutamic-oxaloacetic transaminase 1): ExTRI, NTNU curated; PMID 17545671
- CRABP2 (cellular retinoic acid binding protein 2): TFactS; PMID 17484622
- BGLAP (bone gamma-carboxyglutamate protein): ExTRI, NTNU curated; PMID 10677586, 7705332
- PLAT (plasminogen activator, tissue type): HTRI, TFactS; PMID 19538480
- CYP24A1 (cytochrome P450 family 24 subfamily A member 1): IntAct; PMID 27728806
- IER3 (immediate early response 3): GEREDB; PMID 12032839
- ETS1 (ETS proto-oncogene 1, transcription factor): TFactS; PMID 11327309
- MTTP (microsomal triglyceride transfer protein): NTNU curated; PMID 16950764
- UCP1 (uncoupling protein 1): NTNU curated; PMID 11829740
- APOA1 (apolipoprotein A1): GEREDB; PMID 1321332, 9392425
- CYP1A1 (cytochrome P450 family 1 subfamily A member 1): HTRI; PMID 15521013
- NPC1L1 (NPC1 like intracellular cholesterol transporter 1): NTNU curated; PMID 20953676
- HNF1A (HNF1 homeobox A): DoRothEA-A, HTRI, NTNU curated, TRRUST; PMID 11027556
- RXRA (retinoid X receptor alpha): HTRI; PMID 11036068
- CYP26A1 (cytochrome P450 family 26 subfamily A member 1): GEREDB; PMID 9442090
- HOXB1 (homeobox B1): TFactS; PMID 16038797
- LRP1 (LDL receptor related protein 1): ExTRI, NTNU curated; PMID 12551936
- FABP2 (fatty acid binding protein 2): HTRI; PMID 17396233
- APOA4 (apolipoprotein A4): HTRI; PMID 19433068
- IL12B (interleukin 12B): CytReg; PMID 21310195
- ABCC2 (ATP binding cassette subfamily C member 2): ExTRI, NTNU curated, TFactS; PMID 12145812, 21689630
- LIPE (lipase E, hormone sensitive type): GEREDB; PMID 17134676
- HOXA1 (homeobox A1): TFactS; PMID 20231276
- PCK1 (phosphoenolpyruvate carboxykinase 1): NTNU curated; PMID 21450790
- CAT (catalase): NTNU curated; PMID 20075562
- CRYAB (crystallin alpha B): TFactS; PMID 9651402
- SEMA6B (semaphorin 6B): GEREDB; PMID 16525649
- APOC3 (apolipoprotein C3): TFactS; PMID 9691099
- APOA2 (apolipoprotein A2): ExTRI, GEREDB, NTNU curated; PMID 12959642
- BTG2 (BTG anti-proliferation factor 2): TFactS; PMID 17234770
- RBP1 (retinol binding protein 1): TFactS; PMID 9234931
- CEBPE (CCAAT enhancer binding protein epsilon): TFactS; PMID 14576045
- TGFB1 (transforming growth factor beta 1): CytReg, ExTRI, NTNU curated; PMID 16611854, 18007025, 18615188, 8264664
- ADRB1 (adrenoceptor beta 1): TFactS; PMID 9448745
- MPO (myeloperoxidase): NTNU curated; PMID 16956579
- TRIB3 (tribbles pseudokinase 3): NTNU curated; PMID 20461355
- CYP3A4 (cytochrome P450 family 3 subfamily A member 4): DoRothEA-A, HTRI, TRRUST; PMID 16608838, 18400206, 19712670
- THBD (thrombomodulin): TRRUST; PMID 11036068
- TH (tyrosine hydroxylase): TFactS
